CycA-Cdk2
Signalling relations curated in SPIKE. Organism: Homo sapiens.

- Complex with members: CDK2, CCNA2
- Upstream: RBL2 inhibits (-) CycA-Cdk2 by transcription regulation, acting on CCNA2. Generated from Curie catalysis cre312 and reaction () [Calzone 2008, PMID 18319725]
- Upstream: RBL1 inhibits (-) CycA-Cdk2 by transcription regulation, acting on CCNA2. Generated from Curie catalysis cre314 and reaction () [Calzone 2008, PMID 18319725]
- Upstream: CAK activates (+) CycA-Cdk2, acting on CCNA2. CDK activity activated by its phosphorylation by CAK-complexPMID: 11959850 Generated from Curie catalysis re310_c_s749 and reaction () [Vermeulen 2003, PMID 12814430] [Calzone 2008, PMID 18319725] [Morris 2002, PMID 11959850]
- Upstream: CINP activates (+) CycA-Cdk2 by physical interaction, acting on CDK2 [Lovejoy 2009, PMID 19889979]
- Upstream: CDKN1A inhibits (-) CycA-Cdk2 by physical interaction [Zheleva 2002, PMID 12383116]
- Downstream: CycA-Cdk2 activates (+) BRCA1 by phosphorylation [Branzei 2008, PMID 18285803]
- Downstream: CycA-Cdk2 activates (+) CDH1. PMID: 10548110(ref REACTOME)PMID: 11598127 (CycB phosphorylates CDH1) Generated from Curie catalysis re258_c_s718 and reaction () [Calzone 2008, PMID 18319725] [Lukas 1999, PMID 10548110]
- Downstream: CycA-Cdk2 activates (+) E2F1/DP1*/PCAF, acting on E2F1. Phosphorylation of E2F1 leads to the end of transcription stimulation.PMID: 15840440Phosphorylation of DP-1 induce the diminution of the binding of E2F to the DNA (leading to the end of its activation).PMID: 15133492PMID: 9556498PMID: 15123636Phosphorylation of both DP-1 and E2F1PMID: 16135794Phosphorylation of E2F-1, 2, 3a and 3b by cyclin A/CDK2 induce E2F degradation.PMID: 11980909Phosphorylation of E2F1 on Ser-375 increases its binding affinity for pRb.PMID: 16213134 Generated from Curie catalysis re86_c_s718 and reaction (re86) [Datta 2005, PMID 16135794] [Logan 2004, PMID 15133492] [He 2002, PMID 11980909] [Calzone 2008, PMID 18319725] [Johnson 1998, PMID 9556498]
- Downstream: CycA-Cdk2 activates (+) NF-Y by phosphorylation, acting on NFYA [Chae 2004, PMID 15064732]
- Downstream: CycA-Cdk2 inhibits (-) APC/C-FZR1 by phosphorylation, acting on CDC23 [S?rensen 2001, PMID 11340163]
- Downstream: CycA-Cdk2 inhibits (-) CDC6 by phosphorylation. Phosphorylation of CDC6 by CycA-CDK2 is required for it relocalization from the nucleuous to the cytoplasm in the transition from G1 to S. [Petersen 1999, PMID 9889196]
- Downstream: CycA-Cdk2 activates (+) MYBL2 by phosphorylation [Bartsch 1999, PMID 10095772] [Ziebold 1997, PMID 9094315]
- Downstream: CycA-Cdk2 activates (+) RBBP8 by phosphorylation [Huertas 2009, PMID 19202191]
- Downstream: CycA-Cdk2 activates (+) ATRIP by phosphorylation [Myers 2007, PMID 17638878] [Johnson 2010, PMID 20932174]
- Downstream: CycA-Cdk2 activates (+) FOXM1 by phosphorylation [Major 2004, PMID 15024056]
- Downstream: CycA-Cdk2 inhibits (-) APC/C-CDC20 by phosphorylation, acting on ANAPC11 [Lindqvist 2009, PMID 19364923]
- Downstream: CycA-Cdk2 inhibits (-) APC by phosphorylation [Beamish 2009, PMID 19703905]
- Downstream: CycA-Cdk2 activates (+) NFYA by phosphorylation [Yun 2003, PMID 12857729] [Chae 2004, PMID 15064732] [Katula 1997, PMID 9218875]
- Downstream: CycA-Cdk2 inhibits (-) BRCA2 by phosphorylation [Esashi 2005, PMID 15800615]